12-methyl-3-oxo-tetra-decanoyl-ACP (cpd11512) in ModelSEED biochemistry

formula C26H47N2O9PRS, charge -1, mass 595.0

Formed in:
- Malonyl-acyl-carrierprotein- + 10-methyl-dodecanoyl-ACP <=> CO2 + ACP + 12-methyl-3-oxo-tetra-decanoyl-ACP (rxn05375, EC 2.3.1.0)
Consumed in:
- NADPH + H+ + 12-methyl-3-oxo-tetra-decanoyl-ACP <=> NADP + 12-methyl-3-hydroxy-tetra-decanoyl-ACP (rxn05376, EC 1.1.1.0)